Bushen Culuan Decoction Ameliorates Premature Ovarian Insufficiency by Acting on the Nrf2/ARE Signaling Pathway to Alleviate Oxidative Stress
Bushen Culuan Decoction Ameliorates Premature Ovarian Insufficiency by Acting on the Nrf2/ARE Signaling Pathway to Alleviate Oxidative Stress. Yanxia Chen, et al. Front Pharmacol. 2022;13:857932. PMC9019758, F9

The proposed schema for BCD function in oxidative stress of TWP-induced POI. BCD prevents TWP-induced oxidative stress through regulating Nrf2/Keap 1 signaling pathway. In normal circumstances, Nrf2 is predominantly distributed in the cytoplasm, where it incorporated into a complex that binds to Keap 1 and Clu3, and then to be degradation (orange indicator). While, Bach 1 is mainly distributed in nucleus. When oxidative stress occurs, Nrf2 releases from Nrf2-Keap1-Cul3 complex, then translocates into the nucleus to combined with Maf-ARE, and subsequently promotes expressions of antioxidant enzymes, that included HO-1, SOD, CAT (blue indicator). Exposure to TWP induces ovarian oxidative stress, furthermore, TWP blocks nuclear translocation of Nrf2 and Bach 1 which ultimately inhibits the expression of antioxidant enzymes resulting in aggravation of oxidative damage (black indicator). However, with BCD co-treatment, the blocking of Nrf2 and Bach 1 nuclear translocation were reversed and the expression of antioxidant enzymes were increased (green indicator).

Possible Homo sapiens genes, matched automatically to the figure's text: MAF, MAL, CAT, CLU, BACH1
